Pathway: Alcoholism - Homo sapiens (human)
KEGG pathway hsa05034
Organism: Homo sapiens (human) (Eukaryotes > Animals > Mammals > Primates)
Class: Human Diseases > Substance dependence

Alcoholism, also called dependence on alcohol (ethanol), is a chronic relapsing disorder that is progressive and has serious detrimental health outcomes. As one of the primary mediators of the rewarding effects of alcohol, dopaminergic ventral tegmental area (VTA) projections to the nucleus accumbens (NAc) have been identified. Acute exposure to alcohol stimulates dopamine release into the NAc, which activates D1 receptors, stimulating PKA signaling and subsequent CREB-mediated gene expression, whereas chronic alcohol exposure leads to an adaptive downregulation of this pathway, in particular of CREB function. The decreased CREB function in the NAc may promote the intake of drugs of abuse to achieve an increase in reward and thus may be involved in the regulation of positive affective states of addiction. PKA signaling also affects NMDA receptor activity and may play an important role in neuroadaptation in response to chronic alcohol exposure.

## Interactions and regulation
- Ethanol inhibits GRIN3A group (GRIN3A, GRIN3B, GRIN1, GRIN2A, GRIN2B, GRIN2C, GRIN2D).
- HDAC6 group (HDAC6, HDAC5, HDAC1, HDAC2, HDAC7, HDAC8, HDAC11, HDAC10, HDAC3, HDAC9, HDAC4) binds the complex of H2AC1 group (H2AC1, H2AC8, H2AC7, H2AX, H2AZ1, H2AC21, H2AB2, H2AB1, MACROH2A2, H2AJ, H2AC19, H2AC13, H2AC15, H2AC14, H2AC16, H2AC6, H2AC4, H2AC17, H2AC18, H2AC20, H2AB3, H2AC12, H2AC11, H2AC25, H2AZ2, MACROH2A1) + H2BK1 group (H2BK1, H2BC26, H2BW1, H2BC1, H2BW2, H2BC5, H2BC3, H2BC18, H2BC12L, H2BC8, H2BC13, H2BC15, H2BC14, H2BC7, H2BC6, H2BC9, H2BC10, H2BC4, H2BC17, H2BC21, H2BC12, H2BC11, 102724334 [H2B]).
- HAT1 binds the complex of H4C16 group (H4C16, H4C15, H4C9, H4C1, H4C4, H4C6, H4C12, H4C11, H4C3, H4C8, H4C2, H4C5, H4C13, H4C7, H4C14) + H3C14 group (H3C14, H3-3A, H3-3B, H3C15, H3-5, H3C13, H3-4, H3C1, H3C4, H3C3, H3C6, H3C11, H3C8, H3C12, H3C10, H3C2, H3C7).
- Dopamine activates DRD2 and DRD1.
- DRD2 activates GNB5 group (GNB5, GNAI1, GNAI2, GNAI3, GNAO1, GNB1, GNB2, GNB3, GNG3, GNG4, GNG5, GNG7, GNG10, GNG11, GNGT1, GNGT2, GNG13, GNG2, GNG12, GNB4, GNG8).
- GNB5 group activates ADCY5.
- ADCY5 activates 3',5'-Cyclic AMP.
- 3',5'-Cyclic AMP activates PRKACA/PRKACB/PRKACG.
- PRKACA/PRKACB/PRKACG activates CREB3 group (CREB3, CREB1, ATF2, ATF6B, CREB3L4, ATF4, CREB3L2, CREB3L3, CREB3L1, CREB5) by phosphorylation.
- CREB3 group induces expression of CRH, NPY and BDNF.
- BDNF activates NTRK2.
- DRD1 activates GNAS.
- GNAS activates ADCY5.
- Ethanol inhibits SLC29A1/SLC29A2/SLC29A3.
- Adenosine activates ADORA2A/ADORA2B.
- ADORA2A/ADORA2B activates GNAS.
- SOS1/SOS2 activates HRAS/KRAS/NRAS.
- HRAS/KRAS/NRAS activates ARAF/RAF1/BRAF.
- ARAF/RAF1/BRAF activates MAP2K1 by phosphorylation.
- MAP2K1 activates MAPK1/MAPK3 by phosphorylation.
- MAPK1/MAPK3 indirectly induces expression of PDYN.
- CALML6 group (CALML6, CALML5, CALM1, CALM2, CALM3, CALML3, CALML4) activates CAMKK2/CAMKK1 and HRAS/KRAS/NRAS.
- MAPK1/MAPK3 indirectly activates CREB3 group.
- CREB3 group induces expression of FOSB.
- CAMKK2/CAMKK1 activates CAMK4.
- CAMK4 activates CREB3 group by phosphorylation.
- PKIA inhibits PRKACA/PRKACB/PRKACG.
- PRKACA/PRKACB/PRKACG activates PPP1R1B and GRIN3A group by phosphorylation.
- PPP1R1B inhibits PPP1CA/PPP1CB/PPP1CC.
- PPP1CA/PPP1CB/PPP1CC inhibits GRIN3A group by dephosphorylation.

## Genes
- HDAC6 (10013): histone deacetylase 6 [K11407; EC 3.5.1.98]
- HDAC5 (10014): histone deacetylase 5 [K11406; EC 3.5.1.98]
- 102724334: histone H2B type F-S-like [K11252]
- CREB3 (10488): cAMP responsive element binding protein 3 [K09048]
- CAMKK2 (10645): calcium/calmodulin dependent protein kinase kinase 2 [K07359; EC 2.7.11.17]
- GNB5 (10681): G protein subunit beta 5 [K04539]
- ADCY5 (111): adenylate cyclase 5 [K08045; EC 4.6.1.1]
- H2BK1 (114483833): H2B.K variant histone 1 [K11252]
- H2AL3 (115482686): H2A.L variant histone 3 [K11251]
- GRIN3A (116443): glutamate ionotropic receptor NMDA type subunit 3A [K05213]
- GRIN3B (116444): glutamate ionotropic receptor NMDA type subunit 3B [K05214]
- H4C16 (121504): H4 histone 16 [K11254]
- H3C14 (126961): H3 clustered histone 14 [K11253]
- H2BC26 (128312): H2B clustered histone 26 [K11252]
- ADORA2A (135): adenosine A2a receptor [K04266]
- ADORA2B (136): adenosine A2b receptor [K04267]
- CREB1 (1385): cAMP responsive element binding protein 1 [K05870]
- ATF2 (1386): activating transcription factor 2 [K04450]
- ATF6B (1388): activating transcription factor 6 beta [K09049]
- CRH (1392): corticotropin releasing hormone [K05256]
- CREB3L4 (148327): cAMP responsive element binding protein 3 like 4 [K09048]
- H2BW1 (158983): H2B.W histone 1 [K11252]
- CALML6 (163688): calmodulin like 6 [K02183]
- DDC (1644): dopa decarboxylase [K01593; EC 4.1.1.28, 4.1.1.105]
- DRD1 (1812): dopamine receptor D1 [K04144]
- DRD2 (1813): dopamine receptor D2 [K04145]
- SLC29A1 (2030): solute carrier family 29 member 1 (Augustine blood group) [K15014]
- H2AC1 (221613): H2A clustered histone 1 [K11251]
- FOSB (2354): FosB proto-oncogene, AP-1 transcription factor subunit [K09029]
- H2BC1 (255626): H2B clustered histone 1 [K11252]
- SHC2 (25759): SHC adaptor protein 2 [K06279, K17447]
- GNAI1 (2770): G protein subunit alpha i1 [K04630]
- GNAI2 (2771): G protein subunit alpha i2 [K04630]
- GNAI3 (2773): G protein subunit alpha i3 [K04630]
- GNAO1 (2775): G protein subunit alpha o1 [K04534]
- GNAS (2778): GNAS complex locus [K04632]
- GNB1 (2782): G protein subunit beta 1 [K04536]
- GNB2 (2783): G protein subunit beta 2 [K04537]
- GNB3 (2784): G protein subunit beta 3 [K07825]
- GNG3 (2785): G protein subunit gamma 3 [K04540]
- GNG4 (2786): G protein subunit gamma 4 [K04541]
- GNG5 (2787): G protein subunit gamma 5 [K04542]
- GNG7 (2788): G protein subunit gamma 7 [K04543]
- GNG10 (2790): G protein subunit gamma 10 [K04545]
- GNG11 (2791): G protein subunit gamma 11 [K04546]
- GNGT1 (2792): G protein subunit gamma transducin 1 [K04548]
- GNGT2 (2793): G protein subunit gamma transducin 2 [K04549]
- H2BW2 (286436): H2B.W histone 2 [K11252]
- GRB2 (2885): growth factor receptor bound protein 2 [K04364]
- GRIN1 (2902): glutamate ionotropic receptor NMDA type subunit 1 [K05208]
- GRIN2A (2903): glutamate ionotropic receptor NMDA type subunit 2A [K05209]
- GRIN2B (2904): glutamate ionotropic receptor NMDA type subunit 2B [K05210]
- GRIN2C (2905): glutamate ionotropic receptor NMDA type subunit 2C [K05211]
- GRIN2D (2906): glutamate ionotropic receptor NMDA type subunit 2D [K05212]
- H2AC8 (3012): H2A clustered histone 8 [K11251]
- H2AC7 (3013): H2A clustered histone 7 [K11251]
- H2AX (3014): H2A.X variant histone [K11251]
- H2AZ1 (3015): H2A.Z variant histone 1 [K11251]
- H2BC5 (3017): H2B clustered histone 5 [K11252]
- H2BC3 (3018): H2B clustered histone 3 [K11252]
- H3-3A (3020): H3.3 histone A [K11253]
- H3-3B (3021): H3.3 histone B [K11253]
- HDAC1 (3065): histone deacetylase 1 [K06067; EC 3.5.1.98]
- HDAC2 (3066): histone deacetylase 2 [K06067; EC 3.5.1.98]
- SLC29A2 (3177): solute carrier family 29 member 2 [K15014]
- H2AC21 (317772): H2A clustered histone 21 [K11251]
- HRAS (3265): HRas proto-oncogene, GTPase [K02833]
- H3C15 (333932): H3 clustered histone 15 [K11253]
- H3Y2 (340096): H3.Y histone 2 [K11253]
- ARAF (369): A-Raf proto-oncogene, serine/threonine kinase [K08845; EC 2.7.11.1]
- KRAS (3845): KRAS proto-oncogene, GTPase [K07827]
- H3Y1 (391769): H3.Y histone 1 [K11253]
- SHC4 (399694): SHC adaptor protein 4 [K06279, K17449]
- MAOA (4128): monoamine oxidase A [K00274; EC 1.4.3.4]
- MAOB (4129): monoamine oxidase B [K00274; EC 1.4.3.4]
- H3-5 (440093): H3.5 histone [K11253]
- H3-7 (440686): H3.7 histone (putative) [K11253]
- H2BC18 (440689): H2B clustered histone 18 [K11252]
- ATF4 (468): activating transcription factor 4 [K04374]
- H2AB2 (474381): H2A.B variant histone 2 [K11251]
- H2AB1 (474382): H2A.B variant histone 1 [K11251]
- NPY (4852): neuropeptide Y [K05232]
- NRAS (4893): NRAS proto-oncogene, GTPase [K07828]
- NTRK2 (4915): neurotrophic receptor tyrosine kinase 2 [K04360; EC 2.7.10.1]
- HDAC7 (51564): histone deacetylase 7 [K11408; EC 3.5.1.98]
- PDYN (5173): prodynorphin [K15840]
- GNG13 (51764): G protein subunit gamma 13 [K04547]
- CALML5 (51806): calmodulin like 5 [K02183]
- SHC3 (53358): SHC adaptor protein 3 [K06279, K17448]
- H2BC12L (54145): H2B clustered histone 12 like [K11252]
- GNG2 (54331): G protein subunit gamma 2 [K07826]
- PPP1CA (5499): protein phosphatase 1 catalytic subunit alpha [K06269; EC 3.1.3.16]
- PPP1CB (5500): protein phosphatase 1 catalytic subunit beta [K06269; EC 3.1.3.16]
- PPP1CC (5501): protein phosphatase 1 catalytic subunit gamma [K06269; EC 3.1.3.16]
- SLC29A3 (55315): solute carrier family 29 member 3 [K15014]
- H4C15 (554313): H4 clustered histone 15 [K11254]
- MACROH2A2 (55506): macroH2A.2 histone [K11251]
- PRKACA (5566): protein kinase cAMP-activated catalytic subunit alpha [K04345; EC 2.7.11.11]
- PRKACB (5567): protein kinase cAMP-activated catalytic subunit beta [K04345; EC 2.7.11.11]
- PRKACG (5568): protein kinase cAMP-activated catalytic subunit gamma [K04345; EC 2.7.11.11]
- PKIA (5569): cAMP-dependent protein kinase inhibitor alpha [K15985]
- H2AJ (55766): H2A.J histone [K11251]
- HDAC8 (55869): histone deacetylase 8 [K11405; EC 3.5.1.98]
- MAPK1 (5594): mitogen-activated protein kinase 1 [K04371; EC 2.7.11.24]
- MAPK3 (5595): mitogen-activated protein kinase 3 [K04371; EC 2.7.11.24]
- GNG12 (55970): G protein subunit gamma 12 [K04347]
- MAP2K1 (5604): mitogen-activated protein kinase kinase 1 [K04368; EC 2.7.12.2]
- RAF1 (5894): Raf-1 proto-oncogene, serine/threonine kinase [K04366; EC 2.7.11.1]
- GNB4 (59345): G protein subunit beta 4 [K04538]
- BDNF (627): brain derived neurotrophic factor [K04355]
- SHC1 (6464): SHC adaptor protein 1 [K06279]
- CREB3L2 (64764): cAMP responsive element binding protein 3 like 2 [K09048]
- SLC6A3 (6531): solute carrier family 6 member 3 [K05036]
- H3C13 (653604): H3 clustered histone 13 [K11253]
- SLC18A1 (6570): solute carrier family 18 member A1 [K08155]
- SLC18A2 (6571): solute carrier family 18 member A2 [K08155]
- SOS1 (6654): SOS Ras/Rac guanine nucleotide exchange factor 1 [K03099]
- SOS2 (6655): SOS Ras/Rho guanine nucleotide exchange factor 2 [K03099]
- BRAF (673): B-Raf proto-oncogene, serine/threonine kinase [K04365; EC 2.7.11.1]
- TH (7054): tyrosine hydroxylase [K00501; EC 1.14.16.2]
- H2AC19 (723790): H2A clustered histone 19 [K11251]
- HDAC11 (79885): histone deacetylase 11 [K11418; EC 3.5.1.98]
- CALM1 (801): calmodulin 1 [K02183]
- CALM2 (805): calmodulin 2 [K02183]
- CALM3 (808): calmodulin 3 [K02183]
- CALML3 (810): calmodulin like 3 [K02183]
- CAMK4 (814): calcium/calmodulin dependent protein kinase IV [K05869; EC 2.7.11.17]
- H3-4 (8290): H3.4 histone, cluster member [K11253]
- H4C9 (8294): H4 clustered histone 9 [K11254]
- H2AC13 (8329): H2A clustered histone 13 [K11251]
- H2AC15 (8330): H2A clustered histone 15 [K11251]
- H2AC14 (8331): H2A clustered histone 14 [K11251]
- H2AC16 (8332): H2A clustered histone 16 [K11251]
- H2AC6 (8334): H2A clustered histone 6 [K11251]
- H2AC4 (8335): H2A clustered histone 4 [K11251]
- H2AC17 (8336): H2A clustered histone 17 [K11251]
- H2AC18 (8337): H2A clustered histone 18 [K11251]
- H2AC20 (8338): H2A clustered histone 20 [K11251]
- H2BC8 (8339): H2B clustered histone 8 [K11252]
- H2BC13 (8340): H2B clustered histone 13 [K11252]
- H2BC15 (8341): H2B clustered histone 15 [K11252]
- H2BC14 (8342): H2B clustered histone 14 [K11252]
- H2BC7 (8343): H2B clustered histone 7 [K11252]
- H2BC6 (8344): H2B clustered histone 6 [K11252]
- H2BC9 (8345): H2B clustered histone 9 [K11252]
- H2BC10 (8346): H2B clustered histone 10 [K11252]
- H2BC4 (8347): H2B clustered histone 4 [K11252]
- H2BC17 (8348): H2B clustered histone 17 [K11252]
- H2BC21 (8349): H2B clustered histone 21 [K11252]
- H3C1 (8350): H3 clustered histone 1 [K11253]
- H3C4 (8351): H3 clustered histone 4 [K11253]
- H3C3 (8352): H3 clustered histone 3 [K11253]
- H3C6 (8353): H3 clustered histone 6 [K11253]
- H3C11 (8354): H3 clustered histone 11 [K11253]
- H3C8 (8355): H3 clustered histone 8 [K11253]
- H3C12 (8356): H3 clustered histone 12 [K11253]
- H3C10 (8357): H3 clustered histone 10 [K11253]
- H3C2 (8358): H3 clustered histone 2 [K11253]
- H4C1 (8359): H4 clustered histone 1 [K11254]
- H4C4 (8360): H4 clustered histone 4 [K11254]
- H4C6 (8361): H4 clustered histone 6 [K11254]
- H4C12 (8362): H4 clustered histone 12 [K11254]
- H4C11 (8363): H4 clustered histone 11 [K11254]
- H4C3 (8364): H4 clustered histone 3 [K11254]
- H4C8 (8365): H4 clustered histone 8 [K11254]
- H4C2 (8366): H4 clustered histone 2 [K11254]
- H4C5 (8367): H4 clustered histone 5 [K11254]
- H4C13 (8368): H4 clustered histone 13 [K11254]
- H4C7 (8369): H4 clustered histone 7 [K11254]
- H4C14 (8370): H4 clustered histone 14 [K11254]
- H2AB3 (83740): H2A.B variant histone 3 [K11251]
- HDAC10 (83933): histone deacetylase 10 [K18671; EC 3.5.1.98]
- PPP1R1B (84152): protein phosphatase 1 regulatory inhibitor subunit 1B [K15494]
- CAMKK1 (84254): calcium/calmodulin dependent protein kinase kinase 1 [K00908; EC 2.7.11.17]
- CREB3L3 (84699): cAMP responsive element binding protein 3 like 3 [K09048]
- HAT1 (8520): histone acetyltransferase 1 [K11303; EC 2.3.1.48]
- H2AC12 (85235): H2A clustered histone 12 [K11251]
- H2BC12 (85236): H2B clustered histone 12 [K11252]
- HDAC3 (8841): histone deacetylase 3 [K11404; EC 3.5.1.98]
- H3C7 (8968): H3 clustered histone 7 [K11253]
- H2AC11 (8969): H2A clustered histone 11 [K11251]
- H2BC11 (8970): H2B clustered histone 11 [K11252]
- CREB3L1 (90993): cAMP responsive element binding protein 3 like 1 [K09048]
- CALML4 (91860): calmodulin like 4 [K02183]
- H2AC25 (92815): H2A clustered histone 25 [K11251]
- GNG8 (94235): G protein subunit gamma 8 [K04544]
- H2AZ2 (94239): H2A.Z variant histone 2 [K11251]
- MACROH2A1 (9555): macroH2A.1 histone [K11251]
- CREB5 (9586): cAMP responsive element binding protein 5 [K09047]
- HDAC9 (9734): histone deacetylase 9 [K11409; EC 3.5.1.98]
- HDAC4 (9759): histone deacetylase 4 [K11406; EC 3.5.1.98]

## Compounds on the reference map, across all species
L-Glutamate; Hydrogen peroxide; Calcium cation; L-Tyrosine; Adenosine; 3,4-Dihydroxy-L-phenylalanine; Ethanol; 3',5'-Cyclic AMP; 3,4-Dihydroxyphenylacetate; Dopamine

## Diseases
- Alcohol dependence (H01611)

## Drugs
- Acamprosate calcium (JAN/USAN); Neramexane mesylate (USAN); Acamprosate (INN)

## Related pathways
- MAPK signaling pathway; Dopaminergic synapse

## References
- Spanagel R. Alcoholism: a systems approach from molecular physiology to addictive behavior. Physiol Rev 89:649-705 (2009) doi:10.1152/physrev.00013.2008
- Newton PM and Messing RO. Intracellular signaling pathways that regulate behavioral responses to ethanol. Pharmacol Ther 109:227-37 (2006) doi:10.1016/j.pharmthera.2005.07.004
- Mailliard WS and Diamond I. Recent advances in the neurobiology of alcoholism: the role of adenosine. Pharmacol Ther 101:39-46 (2004) doi:10.1016/j.pharmthera.2003.10.002
- Ron D and Jurd R. The "ups and downs" of signaling cascades in addiction. Sci STKE 2005:re14 (2005) doi:10.1126/stke.3092005re14
- Diana M et al. Enduring effects of chronic ethanol in the CNS: basis for alcoholism. Alcohol Clin Exp Res 27:354-61 (2003) doi:10.1097/01.ALC.0000057121.36127.19
- Moonat S et al. Neuroscience of alcoholism: molecular and cellular mechanisms. Cell Mol Life Sci 67:73-88 (2010) doi:10.1007/s00018-009-0135-y
- Pandey SC. The gene transcription factor cyclic AMP-responsive element binding protein: role in positive and negative affective states of alcohol addiction. Pharmacol Ther 104:47-58 (2004) doi:10.1016/j.pharmthera.2004.08.002
- Zhang TA et al. Coincident signaling in mesolimbic structures underlying alcohol reinforcement. Biochem Pharmacol 72:919-27 (2006) doi:10.1016/j.bcp.2006.04.022
- Maldve RE et al. DARPP-32 and regulation of the ethanol sensitivity of NMDA receptors in the nucleus accumbens. Nat Neurosci 5:641-8 (2002) doi:10.1038/nn877
- Lovinger DM. NMDA receptors lose their inhibitions. Nat Neurosci 5:614-6 (2002) doi:10.1038/nn0702-614
- Hyman SE et al. Neural mechanisms of addiction: the role of reward-related learning and memory. Annu Rev Neurosci 29:565-98 (2006) doi:10.1146/annurev.neuro.29.051605.113009
- Berke JD and Hyman SE. Addiction, dopamine, and the molecular mechanisms of memory. Neuron 25:515-32 (2000) doi:10.1016/S0896-6273(00)81056-9
- Clapp P et al. How Adaptation of the Brain to Alcohol Leads to Dependence: A Pharmacological Perspective. Alcohol Res Health 31:310-339 (2008)
- Jeanes ZM et al. In vivo chronic intermittent ethanol exposure reverses the polarity of synaptic plasticity in the nucleus accumbens shell. J Pharmacol Exp Ther 336:155-64 (2011) doi:10.1124/jpet.110.171009
- Lee AM and Messing RO. Protein kinases and addiction. Ann N Y Acad Sci 1141:22-57 (2008) doi:10.1196/annals.1441.022
- Repunte-Canonigo V et al. Increased expression of protein kinase A inhibitor alpha (PKI-alpha) and decreased PKA-regulated genes in chronic intermittent alcohol exposure. Brain Res 1138:48-56 (2007) doi:10.1016/j.brainres.2006.09.115
- Logrip ML et al. Dynorphin is a downstream effector of striatal BDNF regulation of ethanol intake. FASEB J 22:2393-404 (2008) doi:10.1096/fj.07-099135
- Shukla SD et al. Emerging role of epigenetics in the actions of alcohol. Alcohol Clin Exp Res 32:1525-34 (2008) doi:10.1111/j.1530-0277.2008.00729.x
- Pascual M et al. Repeated alcohol administration during adolescence causes changes in the mesolimbic dopaminergic and glutamatergic systems and promotes alcohol intake in the adult rat. J Neurochem 108:920-31 (2009) doi:10.1111/j.1471-4159.2008.05835.x
- Li J et al. Region-specific induction of FosB/DeltaFosB by voluntary alcohol intake: effects of naltrexone. Alcohol Clin Exp Res 34:1742-50 (2010) doi:10.1111/j.1530-0277.2010.01261.x
